probable transcriptional regulator (PA1945)

Organism: Pseudomonas aeruginosa PAO1
Location: Cytoplasmic
General function: regulation of transcription, DNA-templated
Specific function: transcription factor binding, DNA binding, sequence-specific DNA binding, ATP binding

Gene Ontology
Function: transcription factor binding; DNA binding; sequence-specific DNA binding; ATP binding
Process: regulation of transcription, DNA-templated